DAP (death-associated protein)
Signalling relations curated in SPIKE. Organism: Homo sapiens.

Upstream: MTOR activates (+) DAP by phosphorylation [Koren 2010, PMID 20537536]
Downstream: DAP inhibits (-) Autophagosome by indirect [Koren 2010, PMID 20537536]
Interacts with: SETDB1 (IP) [PMID 16169070]; TNFRSF1A (IP) [PMID 16189514]